Cryab (crystallin, alpha B)
Mus musculus, PhosphoSitePlus regulatory sites

Protein type: Chaperone; Heat shock protein
UniProt: P23927

Modified sites with a known effect (3):
- S19 phosphorylation: RPFFPFHsPSRLFDQ | domain Crystallin | function: protein degradation | PMID 29088822
- S45 phosphorylation: FSTATSLsPFYLRPP | domain Crystallin | function: protein degradation; molecular association, regulation; intracellular localization | process: signaling pathway regulation | note: phosphorylation of this site stimulates interaction with multiple proteins and activates multiple pathways;  induces reactive astrogliosis | PMID 28196893; 29088822
- S59 phosphorylation: PSFLRAPsWIDTGLS | function: protein degradation; molecular association, regulation; intracellular localization | process: apoptosis, inhibited; cytoskeletal reorganization; signaling pathway regulation | note: stabilizes actin filaments; phosphorylation of this site stimulates interaction with multiple proteins and activates multiple pathways;  induces reactive astrogliosis | PMID 10816593; 16979163; 19252088; 28196893; 29088822
